SynGO synapse annotation of Drosha
Organism: Mus musculus
Type: Gene Ontology causal activity model
Rationale: Fig.2: - " Western blotting of subcellular fractions revealed that both drosha and DGCR8 were present in synaptic fractions and, within synaptosomes, were predominantly associated with PSDs (Fig. 2c)." - "PSD-95 immunoprecipitates contained drosha and DGCR8 (Fig. 2b). " Fig.3: "Immunolocalization of Drosha in adult mouse hippocampus" - " Drosha was colocalized with PSD95 within the neuropil of the molecular layer, where the apical dendrites of pyramidal neurons are located (Fig. 3a and b).". Experimental description: - "Two-month-old male C57Bl/6 mice were employed in this study"

Annotated activities:
1. activity of Drosha [cell fractionation, cell-based assay, confocal microscopy, direct assay, immunodetection assay, qualitative western immunoblotting: PMID 22897173]
   occurs in: postsynaptic density (part of glutamatergic synapse (part of hippocampal formation)) [PMID 22897173]

Gene products: Drosha